Increased of Treg/Th17 cell ratio leads to CTL cytotoxic activity disruption
Key event relationship 3538, AOP-Wiki
Upstream event: Increased of Treg/Th17 cell ratio
Downstream event: CTL cytotoxic activity disruption

Part of:
- AhR activation leading to cancer progression via immunosuppression (AOP 578)